Regulon: HspR regulon
Species: Mycobacterium smegmatis str. MC2 155
Database: RegPrecise 3
Biological process: Heat shock response
Effector: Heat shock
Regulator family: MerR
Regulator locus tag: MSMEG_0713
Regulog: HspR - Mycobacteriaceae
Regulator type: Transcription factor
Regulation mode: repressor
Size: 7 genes in 4 operons
Method: comparative genomics reconstruction; positions are relative to the first gene's start codon

Regulated operons:
- hsp. Site: ATGAGCGTGGTCGACTCAA at -81 (score 5.3). Genes: hsp (MSMEG_0424): Heat shock protein Hsp20.
- dnaK-grpE-dnaJ-hspR. Sites: TTGAGTGACATCGACTCAA at -102 (score 5.3); TTGAGCGCAGTCCGCTCAG at -47 (score 5.4). Genes: dnaK (MSMEG_0709): Chaperone protein DnaK; grpE (MSMEG_0710): Heat shock protein GrpE; dnaJ (MSMEG_0711): Chaperone protein DnaJ; hspR (MSMEG_0713): Heat shock response transcriptional regulator HspR, MerR family.
- clpB. Site: TTGAGCGGAACAGACTCAA at -76 (score 5.6). Genes: clpB (MSMEG_0732): ATP-dependent chaperone ClpB.
- lon. Site: TTGAGTGCATCAGACTGAA at -32 (score 5.2). Genes: lon (MSMEG_3582): ATP-dependent Lon protease.
